RCC2P7 (Homo sapiens): relations recorded in Comparative Toxicogenomics Database

RCC2P7 is affected by aristolochic acid A [PMID 33212167].